EC 5.5.1.5: Carboxy-cis,cis-muconate cyclase (BRENDA)
Reaction: 3-carboxy-2,5-dihydro-5-oxofuran-2-acetate = 3-carboxy-cis,cis-muconate
Class: Isomerases > Intramolecular lyases > Intramolecular lyases (only sub-subclass identified to date)
Synonyms: Cyclase, carboxy-cis,cis-muconate-, 3-Carboxymuconate cyclase, 3-Carboxy-cis-cis-muconate cyclase, 3-Carboxy-cis,cis-muconate lactonizing enzyme, CMLE, 3-carboxy-5-oxo-2,5-dihydrofuran-2-acetate (decyclizing)
BRENDA pathways: 4-hydroxymandelate degradation; aerobic toluene degradation
KEGG pathways: Benzoate degradation; Microbial metabolism in diverse environments
MetaCyc pathways: protocatechuate degradation II (ortho-cleavage pathway)

Thatcher, D.R.; Cain, R.B. Metabolism of aromatic compounds by fungi. 1. Purification and physical properties of 3-carboxy-cis-cis-muconate cyclase from Aspergillus niger (1974), Eur. J. Biochem., 48, 549-556.
Organisms: Aspergillus niger
Natural substrates and products: 3-Carboxy-5-oxo-2,5-dihydrofuran-2-acetate -> ? (enzyme of the protocatechuate catabolic pathway)
Substrates and products: 3-Carboxy-cis,cis-muconate -> 3-Carboxy-5-oxo-2,5-dihydrofuran-2-acetate (product: 3-carboxymuconolactone)
Inhibitors (-): 3-carboxy-cis,cis-muconate (substrate inhibition at concentration exceeding 0.070 mM)
Specific activity: 284 µmol/min/mg
Source tissue: mycelium
Molecular weight: 191000 Da (high-speed equilibrium sedimentation); 200000 Da (gel filtration)
Storage: stable for over 9 months in the intact mycelium

Thatcher, D.R.; Cain, R.B. Metabolism of aromatic compounds by fungi. 2. Subunit structure of the 3-carboxy-cis-cis-muconate cyclase of Aspergillus niger (1974), Eur. J. Biochem., 48, 557-562.
Organisms: Aspergillus niger
Substrates and products: 3-Carboxy-cis,cis-muconate -> 3-Carboxy-5-oxo-2,5-dihydrofuran-2-acetate
Post-translational modification: glycoprotein (hexose composition of 9.54% which can be equivalent to 14.2 residues per polypeptide chain of MW 24000. An N-acetylglucosamine concentration of 2.8% is determined which can be equivalent to 3.9 residues per polypeptide chain)
Subunits: octamer (8 * 24000, equilibrium sedimentation in presence of 5 M guanidine hydrochloride and 2-mercaptoethanol, SDS-PAGE)
Molecular weight: 24000 Da (8 * 24000, equilibrium sedimentation in presence of 5 M guanidine hydrochloride and 2-mercaptoethanol, SDS-PAGE)

Cook, K.A.; Cain, R.B. Regulation of aromatic metabolism in the fungi: metabolic control of the 3-oxoadipate pathway in the yeast Rhodotorula mucilaginosa (1974), J. Gen. Microbiol., 85, 37-50.
Organisms: Rhodotorula mucilaginosa
Natural substrates and products: 3-Carboxy-5-oxo-2,5-dihydrofuran-2-acetate -> ? (coordinate induction of 3-carboxymuconate cyclase, 3-carboxymuconolactone hydrolase and 3-oxoadipate CoA-transferase by either protocatechuate or p-hydroxybenzoate); 3-Carboxy-5-oxo-2,5-dihydrofuran-2-acetate -> ? (enzyme of the protocatechuate branch of the 3-oxoadipate pathway)
Substrates and products: 3-Carboxy-cis,cis-muconate -> 3-Carboxy-5-oxo-2,5-dihydrofuran-2-acetate

Huber, T.J.; Street, J.R.; Bull, A.T.; Cook, K.A.; Cain, R.B. Aromatic metabolism in the fungi. Growth of Rhodotorula mucilaginosa, in p-hydroxybenzoate-limited chemostats and the effect of growth rate on the synthesis of enzymes of the 3-oxoadipate pathway (1975), Arch. Microbiol., 102, 139-144.
Organisms: Rhodotorula mucilaginosa
Natural substrates and products: 3-Carboxy-5-oxo-2,5-dihydrofuran-2-acetate -> ? (3-carboxymuconate cyclase and 3-carboxymuconolactone hydrolase are under coordinate control)
Substrates and products: 3-Carboxy-cis,cis-muconate -> 3-Carboxy-5-oxo-2,5-dihydrofuran-2-acetate

Thatcher, D.R.; Cain, R.B. Metabolism of aromatic compounds by fungi. Kinetic properties and mechanism of 3-carboxy-cis,cis-muconate cyclase from Aspergillus niger (1975), Eur. J. Biochem., 56, 193-204.
Organisms: Aspergillus niger
Substrates and products: 3-Carboxy-cis,cis-muconate -> 3-Carboxy-5-oxo-2,5-dihydrofuran-2-acetate
Inhibitors (-): 2-Chloro-4-methylmuconolactone (non-competitive); 3-chloromuconate (competitive); 3-Chloromuconolactone (non-competitive); 3-methylmuconate (competitive); adipate; AsO2-; AsO43-; BO33- (negligible effect near the pH optimum but inhibits to a greater extent on the acid side of the optimum); Br-; cis-aconitate; citraconate; citrate; ethoxyformic anhydride (irreversible, presence of the competitive inhibitors cis-aconitate, trans-aconitate and cis,cis-muconate conferrs some protection); F-; fumarate; glutaconate; Glutarate; H2PO2- (negligible effect near the pH optimum but inhibits to a greater extent on the acid side of the optimum); I-; Itaconate; malate; Maleate; malonate; mesaconate; NO2-; NO3-; oxalate; phosphate (negligible effect near the pH optimum but inhibits to a greater extent on the acid side of the optimum); pimelate; S2O32- (negligible effect near the pH optimum but inhibits to a greater extent on the acid side of the optimum); SO42-; succinate; Tartrate; trans,trans-muconate; trans-aconitate
KM: 0.057 mM for 3-carboxy-cis,cis-muconate
pH optimum: 5.5-6
Stability: rose-bengal-sensitized photooxidation

Cook, K.A.; Cain R.B. Enzymes of the 3-oxoadipate pathway in fungi: a serological study of 3-carboxymuconate cyclase (lactonizing enzyme) in fungi and its possible taxonomic significance (1977), J. Gen. Microbiol., 102, 81-94.
Organisms: Amorphotheca resinae, Aspergillus amstelodami, Aspergillus flavus, Aspergillus nidulans, Aspergillus niger, Aspergillus oryzae, Aspergillus sydowii, Aspergillus terreus, Clonostachys rosea, Kernia nitida, Monascus ruber, Paecilomyces variotii, Penicilliopsis clavariiformis, Penicillium capsulatum, Penicillium commune, Penicillium terrestre, Trichoderma deliquescens, Aspergillus fischeri
Protein: var. glaber [Aspergillus fischeri]
Substrates and products: 3-Carboxy-cis,cis-muconate -> 3-Carboxy-5-oxo-2,5-dihydrofuran-2-acetate [Aspergillus nidulans, Aspergillus niger, Paecilomyces variotii, Aspergillus amstelodami, Aspergillus fischeri, Aspergillus flavus, Aspergillus oryzae, Aspergillus terreus, Aspergillus sydowii, Penicillium capsulatum, Penicillium commune, Penicillium terrestre, Clonostachys rosea, Trichoderma deliquescens, Amorphotheca resinae, Kernia nitida, Monascus ruber, Penicilliopsis clavariiformis]

Mazur, P.; Henzel, W.J.; Mattoo, S.; Kozarich, J.W. 3-Carboxy-cis-cis-muconate lactonizing enzyme from Neurospora crassa: an alternate cycloisomerase motif (1994), J. Bacteriol., 176, 1718-1728.
Organisms: Aspergillus niger, Neurospora crassa
Reaction and mechanism: 3-carboxy-2,5-dihydro-5-oxofuran-2-acetate = 3-carboxy-cis,cis-muconate (syn-1,2 addition-elimination reaction) [Neurospora crassa]
Substrates and products: 3-Carboxy-cis,cis-muconate -> 3-Carboxy-5-oxo-2,5-dihydrofuran-2-acetate [Aspergillus niger]; 3-Carboxy-cis,cis-muconate -> 3-Carboxy-5-oxo-2,5-dihydrofuran-2-acetate (r) [Neurospora crassa]; cis,cis-Muconate -> 5-Oxo-2,5-dihydrofuran-2-acetate [Neurospora crassa]
Metals and ions: Ca2+ (contains 0.06 M to 0.3 M of Ca2+ per mol of subunit) [Neurospora crassa]
KM: 0.0103 mM for 3-carboxy-cis,cis-muconate (recombinant enzyme expressed in E. coli) [Neurospora crassa]; 0.0207 mM for 3-carboxy-cis,cis-muconate [Neurospora crassa]; 26.2 mM for cis,cis-muconate (recombinant enzyme expressed in E. coli) [Neurospora crassa]
kcat: 1.1 s-1 for cis,cis-muconate [Neurospora crassa]; 360 s-1 for 3-carboxy-cis,cis-muconate [Neurospora crassa]; 382 s-1 for 3-carboxy-cis,cis-muconate (recombinant enzyme expressed in E. coli) [Neurospora crassa]
Specific activity: 370 µmol/min/mg [Neurospora crassa]; 600 µmol/min/mg (recombinant enzyme expressed in Escherichia coli) [Neurospora crassa]
Post-translational modification: no glycoprotein [Neurospora crassa]
Subunits: tetramer (4 * 41000, SDS-PAGE) [Neurospora crassa]; tetramer (4 * 41200, calculation from nucleotide sequence) [Neurospora crassa]
Molecular weight: 41000 Da (4 * 41000, SDS-PAGE) [Neurospora crassa]; 41200 Da (4 * 41200, calculation from nucleotide sequence) [Neurospora crassa]; 158000 Da (gel filtration) [Neurospora crassa]
pH optimum: 7 (broad around) [Neurospora crassa]
Cloning: expression in Escherichia coli [Neurospora crassa]

Michielse, C.B.; Reijnen, L.; Olivain, C.; Alabouvette, C.; Rep, M. Degradation of aromatic compounds through the alpha-ketoadipate pathway is required for pathogenicity of the tomato wilt pathogen Fusarium oxysporum f. sp. lycopersici (2012), Mol. Plant Pathol., 13, 1089-1100.
Organisms: Fusarium oxysporum
Function: malfunction (deletion mutant cannot catabolize phenolic compounds known to be degraded via the beta-ketoadipate pathway. Mutant is impaired in root invasion and is nonpathogenic, even though it shows normal superficial root colonization)
Names used: 3-Carboxy-cis,cis-muconate lactonizing enzyme; CMLE